Pathway figure: H2S targets key host factors and viral steps to perturb replication of enveloped RNA viruses
Paper: Hydrogen Sulfide in Physiology and Pathogenesis of Bacteria and Viruses. Virender Kumar Pal, et al. IUBMB Life. 2018 May;70(5):393-410. PMC6029659, F6
Candidate Homo sapiens genes, from OCR of the figure and alias matching: IRF3, KEAP1, SP1, TRADD
Candidate Mus musculus genes, from OCR of the figure and alias matching: hs, Keap1, Nfe2l2, 106821731, Sp1, Tradd, Mv

Caption: H2S targets key host factors and viral steps to perturb replication of enveloped RNA viruses. H2S acts as an antioxidant gaseous signaling molecule by directly scavenging ROS and upregulating cellular antioxidant capacity via Nrf-2/ARE pathway. Moreover, H2S has been shown to exert broad range antiviral and anti-inflammatory activity. Redox sensitive transcription factors Nf-κB, Ap-1, p53, and Sp1 mediates HIV-1 reactivation from latency in conjunction with viral Trans-activator of transcription (Tat). As pathways related to redox metabolism are significantly affected on HIV-1 replication it would be of great interest to characterize the role H2S in HIV-1 latency and reactivation. Abbreviations: RSV, Respiratory Syncytial Virus; CVB3, Coxsackie virus B3; Flu, Influenza virus (H1N1 (A strain), H3N2 (A strain) and Brisbane (B strain)); EBOV, Ebola virus; RVFV, Rift valley fever virus; CCHFV, Crimean-Congo hemorrhagic fever virus; RSSEV, Far-eastern subtype tick-borne flavivirus; Nf-κB, Nuclear factor kappa-light-chain-enhancer of activated B cells; IRF-3, Interferon regulatory factor 3; TNFR, tumor necrosis factor receptor; Xc-, cystine/glutamate transporter; TRADD, Tumor necrosis factor receptor type 1-associated DEATH domain protein; TRAF, TNF receptor associated factor.
